Relations between molecules in a Homo sapiens pathway from PANTHER.
The pairs below are inferred automatically from reactions and complexes. Any citations are for those, not for the pair itself.

Found in complexes with one another: POLR1B, PSMC3IP, UBTF.
Found in complexes with one another: POLR1D, TAF1A, UBTF.
Found in complexes with one another: POLR2K, TAF1C, UBTF.
Found in complexes with one another: RRN3, TAF8, UBTF.
Found in complexes with one another: POLR1B, TBPL1, UBTF.
Found in complexes with one another: CAVIN1, POLR1B, TTF1.
Found in complexes with one another: POLR1B, TAF1A.
Found in complexes with one another: POLR1B, TAF1C.
Found in complexes with one another: POLR1B, TAF8.
Found in complexes with one another: CAVIN1, POLR1D, TTF1.
Found in complexes with one another: POLR1D, PSMC3IP.
Found in complexes with one another: POLR1D, TAF1C.
Found in complexes with one another: POLR1D, TAF8.
Found in complexes with one another: POLR1D, TBPL1.
Found in complexes with one another: CAVIN1, POLR2K, TTF1.
Found in complexes with one another: POLR2K, PSMC3IP.
Found in complexes with one another: POLR2K, TAF1A.
Found in complexes with one another: POLR2K, TAF8.
Found in complexes with one another: POLR2K, TBPL1.
Found in complexes with one another: CAVIN1, RRN3, TTF1.
Found in complexes with one another: PSMC3IP, RRN3.
Found in complexes with one another: RRN3, TAF1A.
Found in complexes with one another: RRN3, TAF1C.
Found in complexes with one another: RRN3, TBPL1.

Genes (12): CAVIN1, POLR1B, POLR1D, POLR2K, PSMC3IP, RRN3, TAF1A, TAF1C, TAF8, TBPL1, TTF1, UBTF

Pathway: General transcription by RNA polymerase I